Curated chemical-gene interactions, Comparative Toxicogenomics Database (part 1 of 2)
Organism: Rattus norvegicus

The compound results in increased expression of mRNA:
- A2m, Apex1, Atf2, Atrx, Bax, Bcl10, Bcl2a1, Becn1, Bmp4, Bnip1, Bnip3, Ccl2, Cdk2, Cdkn1b, Cdkn2a, Cib1, Csf2, Csn2, Ctsd, Dap3, Dclre1a, Ddit3, Ercc1, Ercc3, Fos, Hk2, Hspb1, Igfbp3, Il4r, Jun, Mgmt, Mre11, Myd88, Odc1, Pcna, Pnkp, Rad23a, Rad23b, Smc3, Tdg, Tnfrsf1a, Trex1, Ube2d3, Ube2i, Xrcc1, Xrcc3 (PMID 17971868)
- Cdk1, Drd1, Msn, Nptx2, Thrb, Timp2, Tnc, Vgf (PMID 14656328)
- Cntf, Ctf1, Lif, Osm (PMID 10506506)
- Csf2rb, Epo, Epor, Hif1a (PMID 17166730)
- Egr1, Egr2, Junb (PMID 7968354)
- Il1b, Nos2, Ptgs2 (PMID 23211629)
- Abcb1a, Abcb1b (PMID 14706787)
- Ank3, Scn8a (PMID 19306853)
- Egr3, Gabra4 (PMID 16091474)
- Gad1, Gad2 (PMID 16797850)
- Ngf, Ntrk2 (PMID 15183516)
- Polg, Tfam (PMID 20446108)
- Bdnf (PMID 11259499)
- Cdh2 (PMID 12125071)
- Fgf5 (PMID 8167846)
- Gap43 (PMID 16134595)
- Gdnf (PMID 7854063)
- Gria3 (PMID 7529610)
- Htr2c (PMID 19700373)
- Lamp2 (PMID 19272430)
- Mef2c (PMID 18949272)
- Ngfr (PMID 10436046)
- Nova1 (PMID 20470870)
- Ntrk3 (PMID 8635431)
- Pcsk1 (PMID 9015327)
- Slc12a2 (PMID 19674083)
- Slc1a1 (PMID 11906504)
- Slc32a1 (PMID 17503488)
- Trh (PMID 10443546)
- Vdr (PMID 18534255)

The compound results in increased expression of protein:
- Itga1, Itga2, Itga4, Itga5, Itgb1, Itgb3, Itgb4 (PMID 12851778)
- Prkcb, Prkcd, Prkcg, Prkch, Prkcz (PMID 15058486)
- Sstr1, Sstr2, Sstr4, Sstr5 (PMID 18951627)
- Dpysl2, Ezr, Qdpr (PMID 17366478)
- Gria1, Gria2, Gria3 (PMID 15857427)
- Polg, Sod2, Tfam (PMID 20446108)
- Abcb1a, Abcb1b (PMID 14706787)
- Aif1, S100b (PMID 18226170)
- Ank3, Scn8a (PMID 19306853)
- Bdnf, Npy (PMID 12231234)
- Ccl2, Ccr2 (PMID 20034406)
- Cd40, Tnf (PMID 18455351)
- Cdh1, Ctnnb1 (PMID 12387456)
- Grin2a, Grin2b (PMID 22824136)
- Hmox1, Hspb1 (PMID 20971094)
- Nos1, Nos2 (PMID 18672383)
- Pdxk, Pnpo (PMID 19356691)
- Ptgs2, Sirt1 (PMID 23211629)
- Slc17a7, Slc32a1 (PMID 17503488)
- Abcc2 (PMID 16504477)
- Agrn (PMID 17971868)
- Atp2a2 (PMID 15288437)
- Bax (PMID 14754538)
- Becn1 (PMID 19138675)
- Cat (PMID 15752349)
- Cdh2 (PMID 12125071)
- Cnn3 (PMID 14620880)
- Cyp11a1 (PMID 19125849)
- Egr3 (PMID 16091474)
- Fos (PMID 7713058)
- Fosb (PMID 16391389)
- Gad2 (PMID 15987249)
- Gfap (PMID 30542433)
- Gja1 (PMID 21177194)
- Grm1 (PMID 11463519)
- Grm8 (PMID 11226630)
- Htr2c (PMID 19700373)
- Il10 (PMID 17872965)
- Il1b (PMID 19010416)
- Kcnk5 (PMID 19220408)
- Lamp2 (PMID 19272430)
- Ngfr (PMID 10436046)
- P2rx7 (PMID 19138473)
- Slc12a2 (PMID 19674083)
- Slc1a1 (PMID 11906504)
- Slit2 (PMID 20153733)
- Stard6 (PMID 19434006)
- Syp (PMID 16134595)
- Tnr (PMID 15120744)
- Vegfa (PMID 17533168)

The compound results in decreased expression of protein:
- Aqp4, Dmd, Snta1 (PMID 20886625)
- Gad2, Pvalb, Slc6a1 (PMID 12183020)
- Kcnn1, Kcnn2, Kcnn3 (PMID 20553876)
- Sstr3, Sstr4, Sstr5 (PMID 18951627)
- Chrm1, Chrm2 (PMID 14559291)
- Drd1, Drd2 (PMID 15876489)
- Fshb, Lhb (PMID 9761326)
- Gfap, Glul (PMID 25101675)
- Grin2a, Grin2b (PMID 15857427)
- Grm2, Grm3 (PMID 16793029)
- Ifng, Il10 (PMID 15781040)
- Ache (PMID 16481111)
- Alad (PMID 19798568)
- Apex1 (PMID 20446108)
- Bcl2 (PMID 19429016)
- Bdnf (PMID 11259499)
- Cdh1 (PMID 12387456)
- Chat (PMID 19941057)
- Cnr1 (PMID 19368833)
- Epha5 (PMID 18772502)
- Grm1 (PMID 11463519)
- Grm5 (PMID 17634364)
- Hcn1 (PMID 21905079)
- Htr2c (PMID 19439326)
- Kcnc4 (PMID 20971086)
- Kcnk5 (PMID 19220408)
- Ogg1 (PMID 20206232)
- Oprm1 (PMID 17919468)
- Slc12a5 (PMID 18094240)
- Slco1a4 (PMID 19570321)
- Slit2 (PMID 20153733)
- Sparcl1 (PMID 18808451)
- Tjp1 (PMID 17533168)
- Tnf (PMID 17872965)
- Trhr (PMID 10443546)

The compound results in decreased expression of mRNA:
- Bax, Bcl10, Bmp4, Cdkn2a, Csf2, Csn2, Egfr, Ei24, Fos, Hoxb1, Hrk, Hsbp1, Il2, Naip6, Prkcb, Rad23a, Tnfsf10, Tnfsf13 (PMID 17971868)
- Gabra1, Gabra5, Gabrd (PMID 20821261)
- Il1b, Il6, Tnf (PMID 19055492)
- Efna3, Epha5 (PMID 18772502)
- Gria1, Gria3 (PMID 7529610)
- Grm2, Grm3 (PMID 18585369)
- Kcnn2, Kcnn3 (PMID 20553876)
- Aplp1 (PMID 19448684)
- Asic1 (PMID 11162239)
- Gria2 (PMID 19222700)
- Grin1 (PMID 18086456)
- Grm5 (PMID 17634364)
- Htr2c (PMID 19439326)
- Kcnc4 (PMID 20971086)
- Kcnma1 (PMID 18695509)
- Nova2 (PMID 20470870)
- Ntf3 (PMID 8635431)
- Ogg1 (PMID 20206232)
- Ppp3r1 (PMID 14656328)
- Slc12a5 (PMID 19674083)

The compound results in increased phosphorylation of protein:
- Mtor, Nfkbia, Rps6 (PMID 23211629)
- Mapk1, Mapk3 (PMID 18988310)

The compound affects the expression of mRNA:
- Abcb1a, Abcb1b, Abcc1, Abcc5 (PMID 19055492)

The compound results in decreased activity of protein:
- Ache, Chat (PMID 19669875)
- Drd2 (PMID 15876489)
- Trhr (PMID 10443546)

The compound affects the expression of protein:
- Clcn2 (PMID 16930566)
- Gad2 (PMID 15857427)
- Parp1 (PMID 25101675)
- Ptprz1 (PMID 10582521)

The compound results in increased expression of mRNA alternative form:
- Ache (PMID 18333967)
- Bdnf (PMID 15183516)

The compound results in increased activity of protein:
- Casp3 (PMID 21062633)
- Cat (PMID 15245787)

The compound affects the localization of protein:
- Gja1 (PMID 21177194)
- Sparcl1 (PMID 18488994)

The compound results in increased localization of protein:
- Star, Stard6 (PMID 20609383)

The compound results in increased expression of protein alternative form:
- Ache (PMID 18333967)

The compound results in decreased phosphorylation of protein:
- Akt1 (PMID 19429016)

The compound affects the localization of mRNA:
- Apex1 (PMID 20206232)

The compound results in decreased expression of mRNA alternative form:
- Asic2 (PMID 11162239)

The compound results in increased expression of exon:
- Bdnf (PMID 15183516)

The compound results in increased cleavage of protein:
- Casp3 (PMID 19429016)

The compound results in increased expression of 3' UTR alternative form:
- Gria2 (PMID 19222700)

The compound results in decreased expression of:
- Grm8 (PMID 12539201)

Interactions in context:
- [Lithium Chloride co-treated with the compound] affects the reaction [Dexamethasone results in increased expression of ACE mRNA] (PMID 32494933)
- [Lithium Chloride co-treated with the compound] affects the reaction [Dexamethasone results in increased expression of ACE protein] (PMID 32494933)
- 6-methyl-2-(phenylethynyl)pyridine inhibits the reaction [the compound results in decreased expression of ACHE protein] (PMID 18242586)
- [Thioctic Acid co-treated with the compound] results in increased activity of ACHE protein (PMID 19669875)
- Thioctic Acid inhibits the reaction [the compound results in decreased expression of ACHE protein] (PMID 20730314)
- [2-chloro-N(6)cyclopentyladenosine binds to and results in increased activity of ADORA1 protein] which results in decreased susceptibility to the compound (PMID 11311893)
- [Lithium Chloride co-treated with the compound] affects the reaction [Dexamethasone results in increased expression of AGTR1A protein] (PMID 32494933)
- [Dexamethasone co-treated with Lithium Chloride co-treated with the compound] affects the expression of AGTR2 mRNA (PMID 32494933)
- 1,1-dimethylbutyl-1-deoxy-Delta(9)-THC inhibits the reaction [the compound results in decreased phosphorylation of AKT1 protein] (PMID 30542433)
- iodopravadoline inhibits the reaction [1,1-dimethylbutyl-1-deoxy-Delta(9)-THC inhibits the reaction [the compound results in decreased phosphorylation of AKT1 protein]] (PMID 30542433)
- [Lithium Chloride co-treated with the compound] results in increased phosphorylation of AKT1 protein (PMID 31018114)
- Thioctic Acid inhibits the reaction [the compound results in decreased expression of ALAD protein] (PMID 19798568, 20026167, 20584200)
- Ubiquinone inhibits the reaction [the compound results in decreased expression of ALAD protein] (PMID 20584200)
- [Lithium co-treated with the compound] results in decreased expression of ATF2 protein (PMID 19430551)
- [Chlorpyrifos co-treated with the compound] results in decreased activity of BCHE protein (PMID 22874420)
- 1 alpha,24-dihydroxyvitamin D3 inhibits the reaction [the compound results in increased expression of BDNF mRNA] (PMID 15781040)
- 1 alpha,24-dihydroxyvitamin D3 promotes the reaction [the compound results in increased expression of BDNF mRNA] (PMID 15781040)
- 6-Cyano-7-nitroquinoxaline-2,3-dione inhibits the reaction [the compound results in increased expression of BDNF mRNA alternative form] (PMID 15183516)
- BDNF inhibits the reaction [the compound results in increased expression of IL1B protein] (PMID 21087489)
- [Diazepam co-treated with Pentobarbital] promotes the reaction [the compound results in increased expression of BDNF mRNA] (PMID 11259499)
- Diazepam inhibits the reaction [the compound results in increased expression of BDNF mRNA] (PMID 9073163)
- Dizocilpine Maleate inhibits the reaction [the compound results in increased expression of and results in increased localization of BDNF mRNA] (PMID 15282290)
- Ketamine inhibits the reaction [the compound results in increased expression of BDNF mRNA] (PMID 8635431)
- Paraldehyde promotes the reaction [the compound results in increased expression of BDNF mRNA] (PMID 11259499)
- [the compound co-treated with Diazepam co-treated with Pentobarbital] results in increased expression of BDNF protein (PMID 11259499)
- the compound promotes the reaction [BDNF protein results in decreased expression of NTRK2 protein] (PMID 19686240)
- the compound results in increased expression of and results in increased localization of BDNF mRNA (PMID 15282290)
- the compound results in increased expression of and results in increased localization of BDNF protein (PMID 15282290)
- Scopolamine inhibits the reaction [the compound results in increased expression of BDNF mRNA] (PMID 8635431)
- Vitamin E inhibits the reaction [the compound results in increased expression of BECN1 mRNA] (PMID 19138675)
- Vitamin E inhibits the reaction [the compound results in increased expression of BECN1 protein] (PMID 19138675)
- Edaravone inhibits the reaction [[the compound co-treated with Lithium] results in increased expression of CASP12 protein] (PMID 21429313)
- [the compound co-treated with Lithium] results in increased expression of CASP12 mRNA (PMID 21429313)
- [the compound co-treated with Lithium] results in increased expression of CASP12 protein (PMID 21429313)
- Acetylcysteine inhibits the reaction [the compound results in increased cleavage of CASP3 protein] (PMID 22824136)
- Dizocilpine Maleate inhibits the reaction [the compound results in increased cleavage of CASP3 protein] (PMID 22824136)
- [the compound co-treated with Lithium] results in increased activity of CASP3 protein (PMID 20149694)
- the compound results in increased cleavage of and results in increased activity of CASP3 protein (PMID 12097334)
- Tacrolimus inhibits the reaction [[Lithium co-treated with the compound] results in increased activity of CASP3 protein] (PMID 20149694)
- Thioctic Acid inhibits the reaction [the compound results in increased activity of CASP3 protein] (PMID 21062633)
- the compound results in increased cleavage of and results in increased activity of CASP6 protein (PMID 12097334)
- 6-methyl-2-(phenylethynyl)pyridine inhibits the reaction [the compound results in increased expression of CAT protein] (PMID 18242586)
- Nimodipine inhibits the reaction [the compound results in increased expression of CAT protein] (PMID 16115668)
- Rosiglitazone inhibits the reaction [the compound results in increased expression of CD40 protein] (PMID 18455351)
- [Lithium Chloride co-treated with the compound] affects the reaction [Dexamethasone results in increased expression of CEBPA mRNA] (PMID 32494933)
- [Thioctic Acid co-treated with the compound] results in increased activity of CHAT protein (PMID 19669875)
- the compound inhibits the reaction [N-Methylscopolamine binds to CHRM1 protein] (PMID 16137708)
- the compound promotes the reaction [N-Methylscopolamine binds to CHRM1 protein] (PMID 14559291)
- the compound promotes the reaction [N-Methylscopolamine binds to CHRM2 protein] (PMID 14559291)
- the compound binds to and results in increased activity of CHRM4 protein (PMID 9920179)
- DRD1 protein results in increased susceptibility to the compound (PMID 1365435)
- the compound inhibits the reaction [SCH 23390 binds to DRD1 protein] (PMID 16137708)
- DRD2 protein results in decreased susceptibility to the compound (PMID 1365435)
- the compound inhibits the reaction [Spiperone binds to DRD2 protein] (PMID 16137708)
- the compound promotes the reaction [Spiperone binds to DRD2 protein] (PMID 14559291)
- [[Remoxipride results in decreased activity of DRD2 protein] co-treated with [N-(2-(4-(2-methoxyphenyl)-1-piperazinyl)ethyl)-N-(2-pyridinyl)cyclohexanecarboxamide results in decreased activity of HTR1A protein]] results in increased susceptibility to the compound (PMID 15140183)
- [Remoxipride results in decreased activity of DRD2 protein] inhibits the reaction [Dopamine results in decreased susceptibility to the compound] (PMID 15140183)
- Atropine inhibits the reaction [the compound results in increased expression of EGR1 mRNA] (PMID 7968354)
- Pirenzepine inhibits the reaction [the compound results in increased expression of EGR1 mRNA] (PMID 7968354)
- Atropine inhibits the reaction [the compound results in increased expression of EGR2 mRNA] (PMID 7968354)
- Pirenzepine inhibits the reaction [the compound results in increased expression of EGR2 mRNA] (PMID 7968354)
- the compound promotes the reaction [EGR3 protein binds to GABRA4 promoter] (PMID 16091474)
- FGF2 inhibits the reaction [the compound results in increased expression of IL1B protein] (PMID 21087489)
- Atropine inhibits the reaction [the compound results in increased expression of FOS mRNA] (PMID 7968354)
- Diazepam inhibits the reaction [the compound results in increased expression of FOS mRNA] (PMID 7984056)
- Dizocilpine Maleate inhibits the reaction [the compound results in increased expression of FOS mRNA] (PMID 7984056)
- Lithium promotes the reaction [the compound results in increased expression of FOS mRNA] (PMID 7984056)
- [the compound co-treated with 2,3,4,5-Tetrahydro-7,8-dihydroxy-1-phenyl-1H-3-benzazepine] results in increased expression of FOS protein (PMID 8511714)
- [the compound co-treated with Lithium] results in increased expression of FOS protein (PMID 8511714)
- [the compound co-treated with SCH 23390] results in increased expression of FOS protein (PMID 8511714)
- Pirenzepine inhibits the reaction [the compound results in increased expression of FOS mRNA] (PMID 7968354)
- bacoside A inhibits the reaction [the compound results in decreased expression of GABRA1 mRNA] (PMID 20821261)
- Carbamazepine inhibits the reaction [the compound results in decreased expression of GABRA1 mRNA] (PMID 20821261)
- bacoside A inhibits the reaction [the compound results in decreased expression of GABRA5 mRNA] (PMID 20821261)
- Carbamazepine inhibits the reaction [the compound results in decreased expression of GABRA5 mRNA] (PMID 20821261)
- bacoside A inhibits the reaction [the compound results in decreased expression of GABRD mRNA] (PMID 20821261)
- Carbamazepine inhibits the reaction [the compound results in decreased expression of GABRD mRNA] (PMID 20821261)
- [Lithium co-treated with the compound] results in increased expression of GDNF protein (PMID 12914250)
- 1,1-dimethylbutyl-1-deoxy-Delta(9)-THC promotes the reaction [the compound results in increased expression of GFAP protein] (PMID 30542433)
- iodopravadoline inhibits the reaction [1,1-dimethylbutyl-1-deoxy-Delta(9)-THC promotes the reaction [the compound results in increased expression of GFAP protein]] (PMID 30542433)
- [Lithium Chloride co-treated with the compound] results in increased expression of GFAP mRNA (PMID 31018114)
- [Lithium Chloride co-treated with the compound] results in increased expression of GFAP protein (PMID 31018114)
- [Lithium Chloride co-treated with the compound] affects the reaction [Dexamethasone results in decreased expression of GLUD1 mRNA] (PMID 32494933)
- [Lithium Chloride co-treated with the compound] affects the reaction [Dexamethasone results in decreased expression of GLUD2 mRNA] (PMID 32494933)
- [Lithium co-treated with the compound] results in increased expression of GRIA2 mRNA (PMID 16819974)
- [Lithium co-treated with the compound] results in decreased expression of GRIA3 mRNA (PMID 16819974)
- [Excitatory Amino Acid Antagonists binds to and results in decreased activity of GRIK1 protein] which results in decreased susceptibility to the compound (PMID 12080343)
- [Lithium co-treated with the compound] results in increased expression of GRIK2 mRNA (PMID 16819974)
- [Lithium co-treated with the compound] results in decreased expression of GRIK5 mRNA (PMID 16819974)
- Plant Preparations inhibits the reaction [the compound results in decreased expression of GRIN1 mRNA] (PMID 18086456)
- 2-(2-amino-3-methoxyphenyl)-4H-1-benzopyran-4-one inhibits the reaction [the compound results in increased expression of GRIN2A protein] (PMID 22824136)
- ifenprodil inhibits the reaction [the compound results in increased expression of GRIN2A protein] (PMID 22824136)
- [Lithium co-treated with the compound] results in increased phosphorylation of GRIN2A protein (PMID 16600505)
- 2-(2-amino-3-methoxyphenyl)-4H-1-benzopyran-4-one inhibits the reaction [the compound results in increased expression of GRIN2B protein] (PMID 22824136)
- Acetylcysteine inhibits the reaction [the compound results in increased expression of GRIN2B protein] (PMID 22824136)
- ifenprodil inhibits the reaction [the compound results in increased expression of GRIN2B protein] (PMID 22824136)
- [Lithium co-treated with the compound] results in increased phosphorylation of GRIN2B protein (PMID 16600505)
- [Dexamethasone co-treated with Lithium Chloride co-treated with the compound] affects the expression of GRM1 mRNA (PMID 32494933)
- [6-methyl-2-(phenylethynyl)pyridine binds to and results in decreased activity of GRM5 protein] which results in decreased susceptibility to the compound (PMID 15009663)
- [the compound co-treated with Diazepam] results in increased expression of HCN1 mRNA (PMID 12890777)
- [Lithium Chloride co-treated with the compound] affects the reaction [Dexamethasone results in increased expression of HMGB1 mRNA] (PMID 32494933)
- [Lithium Chloride co-treated with the compound] affects the reaction [Dexamethasone results in increased expression of HMGB1 protein] (PMID 32494933)
- Edaravone promotes the reaction [[the compound co-treated with Lithium] results in increased expression of HSPA5 protein] (PMID 21429313)
- [the compound co-treated with Lithium] results in increased expression of HSPA5 mRNA (PMID 21429313)
- [the compound co-treated with Lithium] results in increased expression of HSPA5 protein (PMID 21429313)
- [8-Hydroxy-2-(di-n-propylamino)tetralin results in increased activity of HTR1A protein] which results in decreased susceptibility to the compound (PMID 2533336)
- [cyanopindolol results in decreased activity of HTR1B protein] which results in decreased susceptibility to the compound (PMID 2533336)
- Carbamazepine inhibits the reaction [the compound affects the reaction [mesulergine binds to HTR2C protein]] (PMID 19700373)
- Carbamazepine inhibits the reaction [the compound inhibits the reaction [mesulergine binds to HTR2C protein]] (PMID 19439326)
- Carbamazepine inhibits the reaction [the compound results in decreased expression of HTR2C mRNA] (PMID 19439326)
- Carbamazepine inhibits the reaction [the compound results in decreased expression of HTR2C protein] (PMID 19439326)
- Carbamazepine inhibits the reaction [the compound results in increased expression of HTR2C mRNA] (PMID 19700373)
- the compound affects the reaction [mesulergine binds to HTR2C protein] (PMID 19700373)
- the compound inhibits the reaction [mesulergine binds to HTR2C protein] (PMID 19439326)
- Plant Extracts inhibits the reaction [the compound affects the reaction [mesulergine binds to HTR2C protein]] (PMID 19700373)
- Plant Extracts inhibits the reaction [the compound inhibits the reaction [mesulergine binds to HTR2C protein]] (PMID 19439326)
- Plant Extracts inhibits the reaction [the compound results in decreased expression of HTR2C mRNA] (PMID 19439326)
- Plant Extracts inhibits the reaction [the compound results in decreased expression of HTR2C protein] (PMID 19439326)
- Plant Extracts inhibits the reaction [the compound results in increased expression of HTR2C mRNA] (PMID 19700373)
- 1 alpha,24-dihydroxyvitamin D3 inhibits the reaction [the compound results in decreased expression of IFNG protein] (PMID 15781040)
- 1 alpha,24-dihydroxyvitamin D3 inhibits the reaction [the compound results in decreased expression of IL10 protein] (PMID 15781040)
- [Lithium Chloride co-treated with the compound] results in increased expression of IL1B mRNA (PMID 31018114)
- [Lithium Chloride co-treated with the compound] results in increased expression of IL1B protein (PMID 31018114)
- Resveratrol inhibits the reaction [the compound results in increased expression of IL1B mRNA] (PMID 23211629)
- Resveratrol inhibits the reaction [the compound results in increased expression of IL1B protein] (PMID 23211629)
- Sirolimus inhibits the reaction [the compound results in increased expression of IL1B mRNA] (PMID 23211629)
- Sirolimus inhibits the reaction [the compound results in increased expression of IL1B protein] (PMID 23211629)
- [Lithium Chloride co-treated with the compound] results in increased expression of IL6 mRNA (PMID 31018114)
- [Lithium Chloride co-treated with the compound] results in increased expression of IL6 protein (PMID 31018114)
- Diazepam inhibits the reaction [the compound results in increased expression of JUN mRNA] (PMID 7984056)
- Dizocilpine Maleate inhibits the reaction [the compound results in increased expression of JUN mRNA] (PMID 7984056)
- [Lithium co-treated with the compound] results in increased expression of JUN protein (PMID 19430551)
- Lithium promotes the reaction [the compound results in increased expression of JUN mRNA] (PMID 7984056)
- Atropine inhibits the reaction [the compound results in increased expression of JUNB mRNA] (PMID 7968354)
- Diazepam inhibits the reaction [the compound results in increased expression of JUNB mRNA] (PMID 7984056)
- Dizocilpine Maleate inhibits the reaction [the compound results in increased expression of JUNB mRNA] (PMID 7984056)
- Lithium promotes the reaction [the compound results in increased expression of JUNB mRNA] (PMID 7984056)
- Pirenzepine inhibits the reaction [the compound results in increased expression of JUNB mRNA] (PMID 7968354)
- Vitamin E inhibits the reaction [the compound results in increased expression of LAMP2 protein] (PMID 19272430)
- Celecoxib inhibits the reaction [the compound results in increased phosphorylation of MAPK1 protein] (PMID 18988310)
- ifenprodil inhibits the reaction [the compound results in increased phosphorylation of MAPK1 protein] (PMID 22824136)
- Celecoxib inhibits the reaction [the compound results in increased phosphorylation of MAPK3 protein] (PMID 18988310)
- ifenprodil inhibits the reaction [the compound results in increased phosphorylation of MAPK3 protein] (PMID 22824136)
- [Lithium Chloride co-treated with the compound] results in increased expression of MIR200C mRNA (PMID 31018114)
- dorsomorphin inhibits the reaction [Resveratrol inhibits the reaction [the compound results in increased phosphorylation of MTOR protein]] (PMID 23211629)
- Resveratrol inhibits the reaction [the compound results in increased phosphorylation of MTOR protein] (PMID 23211629)
- Resveratrol inhibits the reaction [the compound results in increased phosphorylation of NFKBIA protein] (PMID 23211629)
- Sirolimus inhibits the reaction [the compound results in increased phosphorylation of NFKBIA protein] (PMID 23211629)
- Ketamine inhibits the reaction [the compound results in increased expression of NGF mRNA] (PMID 8635431)
- Scopolamine inhibits the reaction [the compound results in increased expression of NGF mRNA] (PMID 8635431)
- NGFR protein results in increased susceptibility to the compound (PMID 12097334)

Compound: Pilocarpine (MeSH D010862)
